Aerotactic Two-Component Signal Transduction System

Organism: Escherichia coli K-12 MG1655
Source: EcoCyc 27.1

Identifier: PWY0-1519
Synonyms: Energy taxis signal transduction; Redox taxis signal transduction
Pathway class: Signal transduction pathways
Evidence: experimental
References: PMID 9380671, 9190831, 7592359

Summary:
Energy taxis is the ability of bacteria to monitor their internal energy levels and respond by moving to a position that is optimal for their metabolic requirements. In E. coli energy taxis encompasses aerotaxis (response to an oxygen gradient) and redox taxis (response to a redox gradient). The molecular mechanisms of energy taxis are closely related to those of chemotaxis whereby bacteria respond to specific chemical attractants and repellents in their external environment (see chemotactic two-component signal transduction). 

Energy taxis in E. coli is achieved by a signal transduction system that responds to changes in the electron transport system. Two receptors sense changes in the ET system: Aer and Tsr. Aer senses changes in the redox state of the system via an FAD cofactor while Tsr senses changes in proton motive force that result from perturbation of the ET system. Signals from Aer and Tsr are transduced via the CheA, CheW and CheY proteins, to the flagellar apparatus. CheY influences flagella rotation by direct binding to the FliM protein - a component of the flagella motor switch complex. CheY and phosphoCheY bind to FliM with different affinities, influencing the direction of flagellar rotation and facilitating movement.

Reviews: [PMID 10547687, 20411245, 20558508]

Steps:
1. ATP + chemotaxis protein CheA(L) => ADP + CheA(L) - phosphorylated (EC 2.7.13.2; RXN0-6542; location: cytosol)
   no enzyme is linked to this step in the database
2. chemotaxis protein CheY [cytosol] + CheA(L) - phosphorylated [cytosol] => CheY-Pasp [cytosol] + chemotaxis protein CheA(L) [cytosol] (EC 2.7.99; RXN0-6546)
   no enzyme is linked to this step in the database

Genes (2): cheY, cheA
